Reaction: ATP + Neamine <-> ADP + Neamine phosphate (SABIO-RK)

Enterococcus faecalis: Phosphotransferases with an alcohol group as acceptor (EC 2.7.1), aacA-aphD (P0A0C2). Source: Prodigious substrate specificity of AAC(6')-APH(2''), an aminoglycoside antibiotic resistance determinant in enterococci and staphylococci (PMID 10021417).
  - ATP + Neamine => ADP + Neamine phosphate; rate law Michaelis-Menten; recombinant; pH 8; concentration(ATP) 0.001 M, concentration(unknown compound) 0.02 mg/ml, kcat 0.17 ± 0.01 s^-1, kcat/Km(Neamine) 1.8e+04 M^-1 s^-1, Km(Neamine) 9.6e-06 ± 3.1e-06 M